PPRC1 (PPARG related coactivator 1)
Homo sapiens, CollecTRI2

Regulator class: transcription cofactor
Content: signed links from curated resources and from text mining of abstracts (ExTRI2); counts in brackets are statements of an increase or a decrease

Activated targets (17):
- RETNLB (resistin like beta): ExTRI2; PMID 24838382
- SOD1 (superoxide dismutase 1): ExTRI2 (2 up, 0 down); PMID 17048122, 8874827
- ARG1 (arginase 1): ExTRI2; PMID 24838382
- CS (citrate synthase): ExTRI2; PMID 21795630
- CD86 (CD86 molecule): ExTRI2; PMID 32821877
- CD40 (CD40 molecule): ExTRI2; PMID 32821877
- CPT1A (carnitine palmitoyltransferase 1A): ExTRI2; PMID 21795630
- TFB2M (transcription factor B2, mitochondrial): ExTRI2; PMID 18343819
- CYCS (cytochrome c, somatic): ExTRI2 (3 up, 0 down); PMID 16908542, 21795630
- MMP2 (matrix metallopeptidase 2): ExTRI2; PMID 17678863
- SLC2A4 (solute carrier family 2 member 4): ExTRI2; PMID 21795630
- COX4I1 (cytochrome c oxidase subunit 4I1): ExTRI2; PMID 21795630
- CDKN2A (cyclin dependent kinase inhibitor 2A): ExTRI2; PMID 19954516
- PGR (progesterone receptor): ExTRI2; PMID 9408082
- CDKN2B (cyclin dependent kinase inhibitor 2B): ExTRI2; PMID 19954516
- NRF1 (nuclear respiratory factor 1): ExTRI2 (3 up, 0 down); PMID 26942574, 19181665
- NFE2L2 (NFE2 like bZIP transcription factor 2): ExTRI2 (2 up, 0 down); PMID 26942574

Repressed targets (8):
- HAMP (hepcidin antimicrobial peptide): ExTRI2 (1 up, 1 down); PMID 22525500
- PPARGC1B (PPARG coactivator 1 beta): ExTRI2; PMID 25994039
- RB1 (RB transcriptional corepressor 1): ExTRI2 (1 up, 1 down); PMID 16339279, 17678863
- S100A6 (S100 calcium binding protein A6): ExTRI2; PMID 17678863
- PPARGC1A (PPARG coactivator 1 alpha): ExTRI2; PMID 25994039
- HOXB4 (homeobox B4): ExTRI2; PMID 23634885
- HOXB7 (homeobox B7): ExTRI2; PMID 23634885
- HOXB1 (homeobox B1): ExTRI2; PMID 23634885

Targets with no sign in the literature, given a positive sign by the database's default rules (6):
- SPRR2D (small proline rich protein 2D): ExTRI2; PMID 23364789
- UHRF1 (ubiquitin like with PHD and ring finger domains 1): ExTRI2; PMID 34365970
- SPINK5 (serine peptidase inhibitor Kazal type 5): ExTRI2; PMID 7790447
- IL1A (interleukin 1 alpha): ExTRI2; PMID 23364789
- ACKR1 (atypical chemokine receptor 1 (Duffy blood group)): ExTRI2; PMID 8585768
- SPRR2F (small proline rich protein 2F): ExTRI2; PMID 23364789
